Causal activity model. Organism: Danio rerio.

1. activity of gmnc [PMID 34610312]
   is causally upstream of or within multi-ciliated epithelial cell differentiation [PMID 34610312]

2. activity of foxj1b [PMID 34610312]
   is causally upstream of or within motile cilium assembly [PMID 34610312]

Gene products: foxj1b, gmnc

Model: motile cilium assembly enabled by foxj1b Drer